Organism: Homo sapiens

Regulation collected from pathway and interaction resources:
1. Transcription factors without a cited paper, each regulates transcription of [this gene product]: STAT1 [KEGG, PAZAR, DoRothEA confidence A]

Intercellular roles and location: intracellular

Target: ZNF25
Identifier: P17030
Protein name: Zinc finger protein 25